Selenocysteinyl-tRNA(Sec) biosynthesis in Neisseria meningitidis serogroup A / serotype 4A (strain DSM 15465 / Z2491)

Class: Aminoacyl-tRNA biosynthesis

Sub-pathway: L-seryl-tRNA(Sec) from L-serine and tRNA(Sec)
Step 1 of 1: Serine--tRNA ligase, gene serS (NMA1943), UniProt Q9JT77, EC 6.1.1.11
  tRNA(Ser) + L-serine + ATP = L-seryl-tRNA(Ser) + AMP + diphosphate + H(+) [RHEA:12292]
  tRNA(Sec) + L-serine + ATP = L-seryl-tRNA(Sec) + AMP + diphosphate + H(+) [RHEA:42580]
  Location: Cytoplasm
  Function: Catalyzes the attachment of serine to tRNA(Ser). Is also able to aminoacylate tRNA(Sec) with serine, to form the misacylated tRNA L-seryl-tRNA(Sec), which will be further converted into selenocysteinyl-tRNA(Sec).
  Evidence for the pathway: by sequence model
